Organism: Homo sapiens
Source: scConnect, family

Members (11):
1. FZD1, FZD10, FZD2, FZD3, FZD4, FZD5, FZD6, FZD7, FZD8, FZD9, SMO

Category: Class Frizzled GPCRs